Possible Homo sapiens genes, matched automatically to the figure's text: S1PR1, IL16, NLRP3, IL1B, TNF
Possible Mus musculus genes, matched automatically to the figure's text: S1pr1, Il16, Nlrp3, Tnf

Caption: Activation of S1PR1 signaling stimulates IL-1β expression and induces NLRP3 inflammasome-dependent post-translational processing of IL-1β. In turn, mature IL-1β promotes further proinflammatory cytokine production and activation of endogenous production of S1P through activation of SphK1. The release of S1P forms a “feed-forward” loop of additional enhancement of proinflammatory cytokine and S1P formation that ultimately leads to the development of mechano-hypersensitivity. Strategies that disrupt this loop and shift the spinal cord toward an anti-inflammatory/neuroprotective state.
Paper: Activation of sphingosine-1-phosphate receptor 1 in the spinal cord produces mechano-hypersensitivity through the activation of inflammasome and IL-1β pathway. Timothy M. Doyle, et al. J Pain. ;20(8):956-964. PMC6933942, F5
Pathway figure: Summary of proposed mechanistic pathway of S1PR1-induced mechano-hypersensitivity
